Pathway figure: Proposed reaction pathway and hydroboration-allylboration of single enantiomeric allenes (P)-1 and (M)-1
Paper: Enantioconvergent Hydroboration of a Racemic Allene: Enantioselective Synthesis of (E)-δ-Stannyl-anti-Homoallylic Alcohols via Aldehyde Crotylboration. Ming Chen, et al. J Am Chem Soc. ;133(15):5744-5747. PMC3086366, F2
